A KEGG ortholog group

## Functional classification
KEGG Orthology (KO) > Not Included in Pathway or Brite > Unclassified: metabolism > Enzymes with EC numbers
Enzymes > 4. Lyases > 4.2  Carbon-oxygen lyases > 4.2.1  Hydro-lyases > 4.2.1.167  (R)-2-hydroxyglutaryl-CoA dehydratase

This ortholog is (R)-2-hydroxyglutaryl-CoA dehydratase subunit alpha.
KEGG ortholog K20903
Symbol: hgdA
EC: 4.2.1.167

## Cross-references
COG: COG1775

## References
Hans M et al. 2-hydroxyglutaryl-CoA dehydratase from Clostridium symbiosum. Eur J Biochem 265:404-14 (1999) PMID:10491198
